Organism: Homo sapiens
Source: OmniPath curated transcription factor targets

Targets, with the resources that list them (4):
- EN1 (engrailed homeobox 1): CollecTRI, SIGNOR; PMID 31145909
- RAC3 (Rac family small GTPase 3): ARACNe-GTEx, CollecTRI, DoRothEA, ReMap, SIGNOR; PMID 18826651
- GDF5 (growth differentiation factor 5): CollecTRI, DoRothEA, ExTRI, TRRUST; PMID 23825960, 24861163
- HTR1A (5-hydroxytryptamine receptor 1A): CollecTRI, DoRothEA, ExTRI, SIGNOR, TRRUST; PMID 14507979, 16467535, 18499474, 18639564, 20026183, 22232550, 29636529

Transcription factor: DEAF1 (DEAF1 transcription factor)
